formononetin
Mus musculus, Comparative Toxicogenomics Database, MeSH C007768

Formononetin results in increased phosphorylation of protein:
- Prkaa1, Prkaa2 (PMID 37269934)

Formononetin results in decreased activity of protein:
- Abcb1b (PMID 27996361)

Formononetin results in increased expression of mRNA:
- Il4 (PMID 16108819)

Formononetin results in increased expression of protein:
- Il4 (PMID 16108819)

Interactions in context:
- formononetin inhibits the reaction [Streptozocin results in increased activity of ACP5 protein] (PMID 35315182)
- formononetin inhibits the reaction [Streptozocin results in increased expression of ACP5 mRNA] (PMID 35315182)
- formononetin inhibits the reaction [Lipopolysaccharides results in increased expression of BIRC2 protein] (PMID 39855309)
- formononetin inhibits the reaction [Streptozocin results in increased expression of CTSK mRNA] (PMID 35315182)
- formononetin inhibits the reaction [Streptozocin results in increased expression of CTSK protein] (PMID 35315182)
- [Lipopolysaccharides co-treated with formononetin] results in increased expression of ESR1 protein (PMID 37269934)
- formononetin inhibits the reaction [Streptozocin results in increased expression of FOS mRNA] (PMID 35315182)
- formononetin inhibits the reaction [Streptozocin results in increased expression of FOS protein] (PMID 35315182)
- formononetin promotes the reaction [[Tetradecanoylphorbol Acetate co-treated with Ionomycin] results in increased expression of IL17A mRNA] (PMID 25583575)
- formononetin inhibits the reaction [Dextran Sulfate results in increased expression of and results in increased secretion of IL1B protein] (PMID 39855309)
- formononetin inhibits the reaction [Dextran Sulfate results in increased expression of IL1B mRNA] (PMID 39855309)
- formononetin inhibits the reaction [Lipopolysaccharides results in increased expression of IL1B mRNA] (PMID 39855309)
- formononetin inhibits the reaction [Lipopolysaccharides results in increased expression of IL1B protein] (PMID 39855309)
- formononetin inhibits the reaction [Dextran Sulfate results in increased expression of and results in increased secretion of IL6 protein] (PMID 39855309)
- formononetin inhibits the reaction [Dextran Sulfate results in increased expression of IL6 mRNA] (PMID 39855309)
- formononetin inhibits the reaction [Lipopolysaccharides results in increased expression of IL6 mRNA] (PMID 37269934, 39855309)
- formononetin inhibits the reaction [Lipopolysaccharides results in increased secretion of IL6 protein] (PMID 39855309)
- formononetin inhibits the reaction [Streptozocin results in increased expression of JUN mRNA] (PMID 35315182)
- formononetin inhibits the reaction [Streptozocin results in increased expression of JUN protein] (PMID 35315182)
- formononetin inhibits the reaction [Dextran Sulfate results in increased phosphorylation of MAPK1 protein] (PMID 39855309)
- formononetin inhibits the reaction [Lipopolysaccharides results in increased phosphorylation of MAPK1 protein] (PMID 39855309)
- formononetin inhibits the reaction [Dextran Sulfate results in increased phosphorylation of MAPK11 protein] (PMID 39855309)
- formononetin inhibits the reaction [Lipopolysaccharides results in increased phosphorylation of MAPK11 protein] (PMID 39855309)
- formononetin inhibits the reaction [Dextran Sulfate results in increased phosphorylation of MAPK12 protein] (PMID 39855309)
- formononetin inhibits the reaction [Lipopolysaccharides results in increased phosphorylation of MAPK12 protein] (PMID 39855309)
- formononetin inhibits the reaction [Dextran Sulfate results in increased phosphorylation of MAPK13 protein] (PMID 39855309)
- formononetin inhibits the reaction [Lipopolysaccharides results in increased phosphorylation of MAPK13 protein] (PMID 39855309)
- formononetin inhibits the reaction [Dextran Sulfate results in increased phosphorylation of MAPK14 protein] (PMID 39855309)
- formononetin inhibits the reaction [Lipopolysaccharides results in increased phosphorylation of MAPK14 protein] (PMID 39855309)
- formononetin inhibits the reaction [Dextran Sulfate results in increased phosphorylation of MAPK3 protein] (PMID 39855309)
- formononetin inhibits the reaction [Lipopolysaccharides results in increased phosphorylation of MAPK3 protein] (PMID 39855309)
- formononetin inhibits the reaction [Dextran Sulfate results in increased phosphorylation of MAPK8 protein] (PMID 39855309)
- formononetin inhibits the reaction [Lipopolysaccharides results in increased phosphorylation of MAPK8 protein] (PMID 39855309)
- formononetin inhibits the reaction [Streptozocin results in increased expression of MMP9 mRNA] (PMID 35315182)
- formononetin inhibits the reaction [Streptozocin results in increased expression of MMP9 protein] (PMID 35315182)
- formononetin inhibits the reaction [Streptozocin results in increased expression of NFATC1 mRNA] (PMID 35315182)
- formononetin inhibits the reaction [Streptozocin results in increased expression of NFATC1 protein] (PMID 35315182)
- formononetin inhibits the reaction [Lipopolysaccharides results in decreased expression of NFE2L2 mRNA] (PMID 37269934)
- formononetin inhibits the reaction [Lipopolysaccharides results in decreased expression of NFE2L2 protein] (PMID 37269934)
- formononetin inhibits the reaction [Lipopolysaccharides results in increased phosphorylation of NFKBIA protein] (PMID 39855309)
- formononetin inhibits the reaction [Lipopolysaccharides results in increased expression of NLRP3 mRNA] (PMID 37269934)
- formononetin inhibits the reaction [Lipopolysaccharides results in increased expression of NLRP3 protein] (PMID 39855309)
- formononetin inhibits the reaction [Lipopolysaccharides results in increased expression of NOS2 protein] (PMID 39855309)
- formononetin inhibits the reaction [Dextran Sulfate results in decreased localization of PPARG protein] (PMID 39855309)
- formononetin inhibits the reaction [Lipopolysaccharides results in decreased expression of PPARG mRNA] (PMID 39855309)
- formononetin inhibits the reaction [Lipopolysaccharides results in decreased localization of PPARG protein] (PMID 39855309)
- Lipopolysaccharides promotes the reaction [formononetin results in increased phosphorylation of PRKAA1 protein] (PMID 37269934)
- Lipopolysaccharides promotes the reaction [formononetin results in increased phosphorylation of PRKAA2 protein] (PMID 37269934)
- [Lipopolysaccharides co-treated with formononetin] results in increased phosphorylation of PRKACB protein (PMID 37269934)
- formononetin inhibits the reaction [Lipopolysaccharides results in increased expression of PTGS2 mRNA] (PMID 37269934)
- formononetin inhibits the reaction [Lipopolysaccharides results in increased expression of PTGS2 protein] (PMID 39855309)
- formononetin inhibits the reaction [Dextran Sulfate results in increased localization of RELA protein] (PMID 39855309)
- formononetin inhibits the reaction [Lipopolysaccharides results in increased expression of and results in increased localization of RELA protein] (PMID 39855309)
- formononetin inhibits the reaction [Lipopolysaccharides results in increased expression of RELA mRNA] (PMID 39855309)
- formononetin inhibits the reaction [Dextran Sulfate results in decreased expression of SOD2 protein] (PMID 39855309)
- formononetin inhibits the reaction [Lipopolysaccharides results in decreased expression of SOD2 protein] (PMID 39855309)
- [Lipopolysaccharides co-treated with formononetin] results in increased phosphorylation of STK11 protein (PMID 37269934)
- formononetin inhibits the reaction [Lipopolysaccharides results in increased expression of TLR4 protein] (PMID 37269934)
- formononetin inhibits the reaction [Dextran Sulfate results in increased expression of and results in increased secretion of TNF protein] (PMID 39855309)
- formononetin inhibits the reaction [Dextran Sulfate results in increased expression of TNF mRNA] (PMID 39855309)
- formononetin inhibits the reaction [Lipopolysaccharides results in increased expression of TNF mRNA] (PMID 39855309)
- formononetin inhibits the reaction [Lipopolysaccharides results in increased secretion of TNF protein] (PMID 39855309)
- formononetin inhibits the reaction [Streptozocin results in decreased expression of TRPV5 mRNA] (PMID 35315182)
- formononetin inhibits the reaction [Streptozocin results in decreased expression of TRPV6 mRNA] (PMID 35315182)

Effects on cell and tissue processes:
- formononetin inhibits the reaction [[Streptozocin affects calcium ion homeostasis] which results in decreased abundance of Calcium], in Tibia (PMID 35315182)
- formononetin inhibits the reaction [[Streptozocin affects calcium ion homeostasis] which results in decreased abundance of Calcium], in Femur (PMID 35315182)
- formononetin inhibits the reaction [[Streptozocin affects calcium ion homeostasis] which results in increased abundance of Calcium], in Urine (PMID 35315182)
- [Lipopolysaccharides co-treated with formononetin] results in increased cAMP biosynthetic process, in Bone Marrow, Macrophages (PMID 37269934)
- formononetin results in increased negative regulation of MAPK cascade, in Bone Marrow, Bone Marrow Cells, Macrophages, Cell Line, Tumor (PMID 39855309)
- formononetin results in increased negative regulation of MAPK cascade, in Colon (PMID 39855309)
- formononetin inhibits the reaction [Lipopolysaccharides results in increased negative regulation of mitochondrial membrane potential], in Bone Marrow, Bone Marrow Cells, Macrophages, Cell Line, Tumor (PMID 39855309)
- formononetin results in increased negative regulation of NLRP3 inflammasome complex assembly, in Bone Marrow, Bone Marrow Cells, Macrophages, Cell Line, Tumor (PMID 39855309)
- formononetin inhibits the reaction [Streptozocin results in increased osteoclast differentiation], in Tibia, Epiphyses (PMID 35315182)
- formononetin results in increased positive regulation of I-kappaB kinase/NF-kappaB signaling, in Bone Marrow, Bone Marrow Cells, Macrophages, Cell Line, Tumor (PMID 39855309)
- PPARG protein promotes the reaction [formononetin results in increased positive regulation of I-kappaB kinase/NF-kappaB signaling], in Bone Marrow, Bone Marrow Cells, Macrophages, Cell Line, Tumor (PMID 39855309)
- formononetin inhibits the reaction [Dextran Sulfate results in increased positive regulation of inflammatory response], in Colon (PMID 39855309)
- formononetin results in increased positive regulation of inflammatory response, in Bone Marrow, Bone Marrow Cells, Macrophages, Cell Line, Tumor (PMID 39855309)
- RELA protein promotes the reaction [formononetin results in increased positive regulation of inflammatory response], in Bone Marrow, Bone Marrow Cells, Macrophages, Cell Line, Tumor (PMID 39855309)
- formononetin inhibits the reaction [Dextran Sulfate results in increased positive regulation of necrotic cell death], in Colon, Mucous Membrane (PMID 39855309)
- formononetin inhibits the reaction [Lipopolysaccharides results in increased positive regulation of reactive oxygen species biosynthetic process], in Bone Marrow, Macrophages (PMID 37269934)
- formononetin inhibits the reaction [Lipopolysaccharides results in increased positive regulation of reactive oxygen species biosynthetic process], in Bone Marrow, Bone Marrow Cells, Macrophages, Cell Line, Tumor (PMID 39855309)
